MetaCyc pathway: archaetidylserine and archaetidylethanolamine biosynthesis

13 reactions in ModelSEED biochemistry, ordered through shared intermediates.

1. rxn15545 | sn-Glycerol-1-phosphate:NAD 2-oxidoreductase | NAD + DL-Glyceryl 1-phosphate <=> NADH + H+ + Glycerone-phosphate | EC 1.1.1.261; dG'0 5.6 +/- 1.0 kcal/mol (openTECR)
2. rxn15546 | sn-Glycerol-1-phosphate:NADP 2-oxidoreductase | NADP + DL-Glyceryl 1-phosphate <=> NADPH + H+ + Glycerone-phosphate | EC 1.1.1.261; dG'0 5.9 +/- 0.4 kcal/mol (eQuilibrator)
3. rxn16873 | sn-glycerol-1-phosphate:NAD+ oxidoreductase | DL-Glyceryl 1-phosphate + NAD-P-OR-NOP <=> H+ + Glycerone-phosphate + NADH-P-OR-NOP | EC 1.1.1.261
4. rxn17641 | prenyltransferase | Geranylgeranyl diphosphate + DL-Glyceryl 1-phosphate <=> PPi + sn-3-O-(geranylgeranyl)glyceryl 1-phosphate | EC 2.5.1.41
5. rxn17642 | geranylgeranyloxyglycerol phosphate geranylgeranyltransferase | Geranylgeranyl diphosphate + sn-3-O-(geranylgeranyl)glyceryl 1-phosphate <=> PPi + 2,3-Bis-O-(geranylgeranyl)glycerol 1-phosphate | EC 2.5.1.42
6. rxn14345 | CTP:2,3-bis-O-(geranylgeranyl)-sn-glycerol-1-phosphate cytidylyltransferase | CTP + H+ + 2,3-Bis-O-(geranylgeranyl)glycerol 1-phosphate <=> PPi + CDP-2,3-bis-O-(geranylgeranyl)-sn-glycerol | EC 2.7.7.67; dG'0 -3.0 +/- 0.5 kcal/mol (eQuilibrator)
7. rxn25971 | RXN-9996.c | L-Serine + CDP-2,3-bis-O-(geranylgeranyl)-sn-glycerol <=> CMP + H+ + archaetidylserine | EC 2.7.8.38
8. rxn21234 | archaetidylserine decarboxylase | H+ + archaetidylserine => CO2 + archaetidylethanolamine
9. rxn44084 | unnamed reaction | CTP + H+ + 2,3-Bis-(O-phytanyl)-sn-glycerol 1-phosphate <=> PPi + CDP-2,3-bis-O-(phytanyl)-sn-glycerol | EC 2.7.7.67; dG'0 -3.0 +/- 0.5 kcal/mol (eQuilibrator)
10. rxn41413 | unnamed reaction | L-Serine + CDP-2,3-bis-O-(phytanyl)-sn-glycerol <=> CMP + H+ + 2,3-O-phytanyl-sn-glycero-1-phosphoserine | EC 2.7.8.38
11. rxn45998 | unnamed reaction | H+ + 2,3-O-phytanyl-sn-glycero-1-phosphoserine => CO2 + 2,3-O-phytanyl-sn-glycero-1-phosphoethanolamine
12. rxn45744 | unnamed reaction | 16 Oxidized-ferredoxins + 2,3-Bis-(O-phytanyl)-sn-glycerol 1-phosphate <=> 16 H+ + 2,3-Bis-O-(geranylgeranyl)glycerol 1-phosphate + 16 Reduced-ferredoxins
13. rxn46348 | unnamed reaction | 8 NAD-P-OR-NOP + 2,3-Bis-(O-phytanyl)-sn-glycerol 1-phosphate <=> 8 H+ + 2,3-Bis-O-(geranylgeranyl)glycerol 1-phosphate + 8 NADH-P-OR-NOP | EC 1.3.1.101

Classes: Phospholipid Biosynthesis; Fatty Acid and Lipid Biosynthesis

Contained in: Methanobacterium thermoautotrophicum biosynthetic metabolism

Contains: CDP-archaeol biosynthesis